CCNT1
Organism: Homo sapiens

Complexes listed under this subunit:
CCNT1, MLLT1, DOT1L [KEGG-MEDICUS]
CCNT1, MLLT3, DOT1L [KEGG-MEDICUS]